Larocque2014 - Clostridium metabolic network reconstruction (BioModels MODEL1407050000): ATP driven transport
Organism: Clostridioides difficile 630
1 reaction.

1. D-Tagaturonate transporter
   H2O [cytosol] + ATP [cytosol] + D-Tagaturonate [extracellular] → phosphate [cytosol] + ADP [cytosol] + D-Tagaturonate [cytosol]